Organism: Mus musculus
Source: miRTarBase
Content: experimentally tested microRNA to target interactions; genes are those of the organism named

Weak evidence from HITS-CLIP聽, PMID 24038734 (3):
Cd99, Tnfrsf10b, Wars1

microRNA: hsa-miR-4649-3p
